Enzyme: p-cymene methyl-monooxygenase
EC 1.14.15.25
Class: Oxidoreductases > Acting on paired donors, with incorporation or reduction of molecular oxygen > With reduced iron-sulfur protein as one donor, and incorporation of one atom of oxygen into the other donor
Systematic name: p-cymene,ferredoxin:oxygen oxidoreductase (methyl-hydroxylating)
Also called: cymAa (gene name); cymA (gene name); p-cymene methyl hydroxylase

[Reaction]
  p-cymene + O2 + 2 reduced ferredoxin [iron-sulfur] cluster + 2 H+ = 4-isopropylbenzyl alcohol + 2 oxidized ferredoxin [iron-sulfur] cluster + H2O

[Reactions in KEGG]
  p-Cymene + Oxygen + 2 Reduced ferredoxin + 2 H+ <=> p-Cumic alcohol + 2 Oxidized ferredoxin + H2O (R05266)

[Substrates]
  p-cymene; O2; reduced ferredoxin [iron-sulfur] cluster; H+

[Products]
  4-isopropylbenzyl alcohol; oxidized ferredoxin [iron-sulfur] cluster; H2O

[Pathways]
  Xylene degradation (map00622)
  Metabolic pathways (map01100)
  Microbial metabolism in diverse environments (map01120)

[Comment]
  The enzyme, characterized from several Pseudomonas strains, initiates p-cymene catabolism through hydroxylation of the methyl group. The enzyme has a distinct preference for substrates containing at least an alkyl or heteroatom substituent at the para-position of toluene. The electrons are provided by a reductase (EC 1.18.1.3, ferredoxin---NAD+ reductase) that transfers electrons from NADH via FAD and an [2Fe-2S] cluster. In Pseudomonas chlororaphis the presence of a third component of unknown function greatly increases the activity. cf. EC 1.14.15.26, toluene methyl-monooxygenase.

[Orthologs]
  p-cymene methyl-monooxygenase (cymAa, K10616)

[History]
  EC 1.14.15.25 created 2018

[References]
  Eaton RW. p-Cymene catabolic pathway in Pseudomonas putida F1: cloning and characterization of DNA encoding conversion of p-cymene to p-cumate. J Bacteriol 179:3171-80 (1997) PMID:9150211
  Dutta TK and Gunsalus IC. Reductase gene sequences and protein structures: p-cymene methyl hydroxylase. Biochem Biophys Res Commun 233:502-6 (1997) PMID:9144566
  Nishio T et al. Biotransformations catalyzed by cloned p-cymene monooxygenase from Pseudomonas putida F1. Appl Microbiol Biotechnol 55:321-5 (2001) PMID:11341314
  Dutta TK et al. Cloning and characterization of a p-cymene monooxygenase from Pseudomonas chlororaphis subsp. aureofaciens. Res Microbiol 161:876-82 (2010) PMID:21035544
